Reaction: S-methyl-1-thio-D-xylulose 5-phosphate:glutathione methylthiotransferase
KEGG reaction R12946

Equation:
S-Methyl-1-thio-D-xylulose 5-phosphate + Glutathione <=> 1-Deoxy-D-xylulose 5-phosphate + S-(Methylsulfanyl)glutathione

Compounds:
Glutathione (C00051, C10H17N3O6S)
1-Deoxy-D-xylulose 5-phosphate (C11437, C5H11O7P)
S-Methyl-1-thio-D-xylulose 5-phosphate (C22359, C6H13O7PS)
S-(Methylsulfanyl)glutathione (C22462, C11H19N3O6S2)

Pathways:
Cysteine and methionine metabolism (map00270)
Metabolic pathways (map01100)

Enzymes:
S-methyl-1-thioxylulose 5-phosphate methylthiotransferase (EC 2.8.4.6)

Orthologs:
S-methyl-1-thioxylulose 5-phosphate methylthiotransferase (cupin, K01767)

Cross-references:
RHEA: 57083
